Organism: Homo sapiens

Steps in order:

Step 1. Binding of gp120 of ENV oligomer to the host CD4
Reaction: CD4 [plasma membrane] + Mature HIV virion [extracellular region] -> Virion with CD4 bound to gp120 [extracellular region]
CD4, located on the host cell membrane, is the main cellular receptor for the HIV protein gp120, which aids in mediating viral entry into target cells. The initial step in this cascade of events is the binding of viral gp120 protein to its host receptor, CD4. The key binding sites in CD4 for interaction with gp120 are located in the amino-terminal part of the CD4 molecule, distal to the transmembrane domain. The gp120 protein forms an oligomer (trimer) on the viral membrane with each gp120 protein containing variable domains (known as loops) and conservative domains. The V3 loop is also often obscured by gp120 glycosylation. Crystallization studies of CD4 suggest that the molecule has two immunoglobulin like domains important for the CD4/gp120 interaction, with one of the domains (D1) playing a more prominent role. Further studies suggest the Phe 43 and Arg 59 residues of CD4 play a major role in complex formation. Crystallization of gp120 shows that the polypeptide chain is folded into two major domains (an "inner" and "outer" domain with respect to the N and C termini), with the distal end of the “outer” domain containing the V3 loop. Studies of CD4 complexed with gp120 show that CD4 is bound to gp120 in a depression which is formed at the interface between the inner and outer domains. The complex itself is held together through van der Waals forces and hydrogen bonding.
Where:
  Mature HIV virion = complex of PPIA, VPU (P05919) protein, RT, REV (P04618) protein, p6 protein, NC, VPR (P69726) protein, PR (Protease) (P04585) protein (gag-pol), 2 IN (Integrase) (P04585) protein (gag-pol), Trimeric gp120:gp41 oligomer, VIF (P69723) protein, Multimeric matrix layer, tRNA-Lysine3, Multimeric capsid coat, HIV-1 RNA homodimer, myristoylated Nef Protein (UniProt:P04601)
  RT = complex of p51 (RT) (gag-pol), Reverse transcriptase/ribonuclease H (gag-pol)
  p6 protein = any of p6 (P04585) protein (gag-pol), p6 (P04591) protein (gag)
  NC = any of NC (P04591) protein (gag), NC (P04585) protein (gag-pol)
  Trimeric gp120:gp41 oligomer = complex of gp120 homotrimer, gp41 homotrimer
  gp120 homotrimer = complex of 3 Surface protein gp120 (env)
  gp41 homotrimer = complex of 3 Transmembrane protein gp41 (env)
  HIV-1 RNA homodimer = complex of 2 HIV-1 RNA (EMBL:AF033819)
  myristoylated Nef Protein (UniProt:P04601): with N-myristoylglycine at 1
  Virion with CD4 bound to gp120 = complex of PPIA, VPU (P05919) protein, RT, REV (P04618) protein, p6 protein, NC, VPR (P69726) protein, PR (Protease) (P04585) protein (gag-pol), 2 IN (Integrase) (P04585) protein (gag-pol), VIF (P69723) protein, Multimeric matrix layer, CD4:gp120:gp41 membrane complex, tRNA-Lysine3, Multimeric capsid coat, HIV-1 RNA homodimer, myristoylated Nef Protein (UniProt:P04601)
  CD4:gp120:gp41 membrane complex = complex of Trimeric gp120:gp41 oligomer, CD4
PMID: 3001934, 6096719, 9641677, 2247146, 6083454, 2428879
Followed by: step 2

Step 2. Conformational change in gp120 of Env oligomer
Reaction: Virion with CD4 bound to gp120 -> Virion with exposed coreceptor binding sites
Takes place in: extracellular region
HIV-1 infection of target cells depends on the sequential interaction of the gp120 glycoprotein with the cellular CD4 receptor as well as members of the chemokine receptor family, such as CCR5. Upon interaction with the cellular CD4 receptor, gp120 undergoes a conformation change which allows interaction with these chemokine receptors to occur. Studies indicate that upon binding to CD4, this conformational change results in a repositioning of V1 and V2 loops of gp120, and exposes or forms the "bridging sheet domain" epitopes, which are then available for co-receptor (chemokine receptor) binding along with other domains of gp120. These epitopes are recognized by 17b, a member of a class of antibodies that recognize CD4-induced (CD4i) epitopes (Kwong et al., 1998, Rizzuto et al., 1998, Zhang et al., 1999).
Where:
  Virion with exposed coreceptor binding sites = complex of PPIA, VPU (P05919) protein, RT, REV (P04618) protein, p6 protein, NC, VPR (P69726) protein, PR (Protease) (P04585) protein (gag-pol), 2 IN (Integrase) (P04585) protein (gag-pol), VIF (P69723) protein, Multimeric matrix layer, tRNA-Lysine3, CD4:Env gp120 with exposed coreceptor binding site, Multimeric capsid coat, HIV-1 RNA homodimer, myristoylated Nef Protein (UniProt:P04601)
  CD4:Env gp120 with exposed coreceptor binding site = complex of CD4, Env oligomer with gp120(exposed)
  Env oligomer with gp120(exposed) = complex of gp120 homotrimer with exposed coreceptor binding sites, gp41 homotrimer
  gp120 homotrimer with exposed coreceptor binding sites = complex of 3 Surface protein gp120 (env)
PMID: 10413516, 9632396, 3629244, 7687306, 2441877, 9641677, 9573233
Followed by: step 3

Step 3. CD4:gp120 binds to chemokine co-receptor CCR5/CXCR4
Reaction: Virion with exposed coreceptor binding sites [extracellular region] + CCR5, CXCR4 [plasma membrane] -> Virion with CD4:gp120 bound to CCR5/CXCR4 [extracellular region]
Once the viral gp120 protein has bound to cellular CD4, its bridging sheet region becomes exposed/formed as a result of conformation changes in the V1 and V2 loops as well as a conformational change in the gp120 core domain. Once this region is exposed, it is free to bind the HIV co-receptors CCR5 or CXCR4 (also known as chemokine receptors). Different viruses use different co-receptors (CCR5 or CXCR4) for entry, and many studies investigated the structural determinants of interaction between gp120 and the co-receptor.
Studies of CCR5 binding by gp120 revealed that active regions in the second extracellular loop (ECL2), the N-terminal extracellular domain (specifically the NYYTSE motif) and at the junction between the fifth transmembrane domain and third cytoplasmic loop of the receptor are important for viral attachment and subsequent fusion. The N-terminal region likely interacts with the core of gp120 (bridging sheet and adjacent regions) and the base of V3, while ECL2 may be important for interacting with the tip of V3. The transmembrane 5 / cytoplasmic loop 3 junction of CCR5 has been shown to influence the conformation of the receptor which allows for subsequent binding of gp120 (Wang et al.,1999). Deletion of the V3 loop in gp120 abolished Env interaction with co-receptor without affecting the binding of soluble gp120 to CD4, underscoring the importance of this loop in chemokine receptor, but not CD4, binding. Furthermore, the V3 loop is a major determinant of coreceptor specificity, with amino acid at positions 11 and 25 being partly predictive of CCR5 or CXCR4 use. Single amino acid changes in V3 can alter coreceptor use, however sequences outside of V3 can also contribute to coreceptor specificity.
Where:
  CCR5, CXCR4 = any of CCR5, CXCR4
  Virion with CD4:gp120 bound to CCR5/CXCR4 = complex of CD4:Env gp120:CCR5,CXCR4:complex, PPIA, VPU (P05919) protein, RT, REV (P04618) protein, p6 protein, NC, VPR (P69726) protein, PR (Protease) (P04585) protein (gag-pol), 2 IN (Integrase) (P04585) protein (gag-pol), VIF (P69723) protein, Multimeric matrix layer, tRNA-Lysine3, Multimeric capsid coat, HIV-1 RNA homodimer, myristoylated Nef Protein (UniProt:P04601)
  CD4:Env gp120:CCR5,CXCR4:complex = complex of CCR5, CXCR4, CD4:Env gp120 with exposed coreceptor binding site
PMID: 9311827, 8649511, 9499113, 10497202, 9632396, 8674119, 8906796, 8658171, 9641677, 9721247, 16284180
Followed by: step 4

Step 4. Conformational changes in gp120 exposes gp41
Reaction: Virion with CD4:gp120 bound to CCR5/CXCR4 -> Virion with gp41 exposed
Takes place in: extracellular region
The HIV protein known as gp41 is a transmembrane protein which is considered the major mediator of fusion of extracellular virions to the target cells in the host. HIV gp120 and gp41 proteins form non-covalently linked oligomers on the surface of virions. The gp41 subunit of the oligomer is anchored in the viral membrane and contains a non-polar fusion peptide at its N-terminus. Upon CD4 and receptor binding, gp120 undergoes a second conformation change. The conformation change exposes gp41 which continues to mediate fusion of the viral envelope with the host plasma membrane. Electron microscopy and circular dichroism measurements of the gp41 protein suggest a rod-like conformation with a high alpha-helical content. Although some studies suggest that gp41must dissociate from gp120 in order to cause fusion between HIV envelope and the target cell plasma membrane, evidence on this point is not conclusive.
Where:
  Virion with gp41 exposed = complex of PPIA, VPU (P05919) protein, RT, REV (P04618) protein, p6 protein, NC, CCR5/CXCR4:CD4:Env gp120 (second conformation change) complex, VPR (P69726) protein, PR (Protease) (P04585) protein (gag-pol), 2 IN (Integrase) (P04585) protein (gag-pol), VIF (P69723) protein, Multimeric matrix layer, tRNA-Lysine3, Multimeric capsid coat, HIV-1 RNA homodimer, myristoylated Nef Protein (UniProt:P04601)
  CCR5/CXCR4:CD4:Env gp120 (second conformation change) complex = complex of CD4:Env gp120 (second conformation change) complex, CCR5, CXCR4
  CD4:Env gp120 (second conformation change) complex = complex of CD4, Env oligomer with gp120(second conformation change)
  Env oligomer with gp120(second conformation change) = complex of gp41 homotrimer, gp120 homotrimer after second conformation change
  gp120 homotrimer after second conformation change = complex of 3 Surface protein gp120 (env)
PMID: 8500173, 3629244, 2541505, 8612573
Followed by: step 5

Step 5. Fusogenic activation of gp41
Reaction: Virion with gp41 exposed -> Virion with fusogenically activated gp41
Takes place in: extracellular region
Fusion of HIV with target cell plasma membranes is mediated largely by the gp41 glycoprotein. This glycoprotein contains a stretch of strongly hydrophobic amino acids flanked by a series of polar amino acids at its N terminus. Subsequent to the second conformation change in gp120, the N-terminal fusion peptide of gp41 adopts a position which brings it into close proximity with the target cell plasma membrane. As gp41 is found in trimers within the viral membrane, the resulting structure of this conformational change is often referred to as a “prong”, in which three N-terminal peptides extend towards the target cell plasma membrane. The process of fusion begins at this time, with the N-terminus of gp41 inserting itself into the membrane of the target cell.
Where:
  Virion with fusogenically activated gp41 = complex of PPIA, VPU (P05919) protein, RT, REV (P04618) protein, p6 protein, NC, VPR (P69726) protein, PR (Protease) (P04585) protein (gag-pol), IN (Integrase) (P04585) protein (gag-pol), VIF (P69723) protein, Multimeric matrix layer, tRNA-Lysine3, Multimeric capsid coat, CD4:Env gp120/gp41 fusion peptide complex:CCR5, HIV-1 RNA homodimer, myristoylated Nef Protein (UniProt:P04601)
  CD4:Env gp120/gp41 fusion peptide complex:CCR5 = complex of CD4:Env gp120/gp41 fusion peptide complex, CCR5, CXCR4
  CD4:Env gp120/gp41 fusion peptide complex = complex of CD4, Env oligomer with gp41(fusion peptide)/gp120(released)
  Env oligomer with gp41(fusion peptide)/gp120(released) = complex of gp41 homotrimer with exposed fusion peptide, gp120 homotrimer after second conformation change
  gp41 homotrimer with exposed fusion peptide = complex of 3 Transmembrane protein gp41 (env)
PMID: 7745678, 2191297, 8474172
Followed by: step 6

Step 6. Insertion of gp41 fusion peptide into the target membrane
Reaction: Virion with fusogenically activated gp41 -> Virion with gp41 fusion peptide in insertion complex
Takes place in: extracellular region
Insertion of the N-terminal fusion peptide of the HIV gp41 protein is the first step in the fusion of viral and target cell membranes. Substitutions of polar amino acids at residues 2, 9, 15 and 26 of the N terminus of this peptide completely eliminated its ability to cause fusion, implicating these residues in gp41’s role in insertion and fusion. Studies have also shown that mutations in a stretch of residues from 36-64(568 to 596 of ENV protein) caused gp41 to become partially or completely defective in mediating membrane fusion, suggesting that conformation of the peptide is important for proper insertion and fusion to occur.
Where:
  Virion with gp41 fusion peptide in insertion complex = complex of PPIA, VPU (P05919) protein, RT, REV (P04618) protein, p6 protein, NC, VPR (P69726) protein, PR (Protease) (P04585) protein (gag-pol), CD4:Env gp120/gp41insertion complex:CCR5/CXCR4, 2 IN (Integrase) (P04585) protein (gag-pol), VIF (P69723) protein, Multimeric matrix layer, tRNA-Lysine3, Multimeric capsid coat, HIV-1 RNA homodimer, myristoylated Nef Protein (UniProt:P04601)
  CD4:Env gp120/gp41insertion complex:CCR5/CXCR4 = complex of CD4:Env gp120/gp41 insertion complex, CCR5, CXCR4
  CD4:Env gp120/gp41 insertion complex = complex of Env oligomer with gp41(inserted)/gp120(released), CD4
  Env oligomer with gp41(inserted)/gp120(released) = complex of gp120 homotrimer after second conformation change, gp41 homotrimer with fusion peptide inserted into membrane
  gp41 homotrimer with fusion peptide inserted into membrane = complex of 3 Transmembrane protein gp41 (env)
PMID: 8474172, 2191297, 1438243, 8373393
Followed by: step 7

Step 7. N and C terminal heptad repeat helices of gp41 form six-helix bundle
Reaction: Virion with gp41 fusion peptide in insertion complex -> Virion with gp41 forming hairpin structure
Takes place in: extracellular region
The gp41 glycoprotein contains N- and C-terminal heptad repeats, which form a stable six-helical bundle. This six-helix bundle represents a fusion-active gp41 core, and its conformation is critical for membrane fusion. Among the interactions necessary for the six helix bundle conformation is the formation of a salt bridge between the Asp632 residue in the C-terminal heptad repeat and the Lys574 terminal in the N-terminal coiled-coil. Disruption of this interaction has been found to lead to destabilization of the six helix bundle formation, with a subsequent severe reduction in viral fusion activity. Also, the N-terminal heptad repeat alone was found to be important in viral fusion, as removal or truncation of this repeat reduced the fusion activity of the peptide even when the adjacent, full length N-terminal fusion peptide was in place. The bundle itself is formed during the fusion process, prior to pore formation but after insertion of the gp41 fusion peptide into the target cell membrane. Upon insertion of the fusion peptide, the three N-terminal helices of gp41 adjacent to the target cell membrane and three C-terminal helices adjacent to the viral membrane undergo a conformational change which brings them into close proximity with one another, creating a six-helix bundle and leading to eventual fusion.
Where:
  Virion with gp41 forming hairpin structure = complex of PPIA, VPU (P05919) protein, RT, REV (P04618) protein, p6 protein, NC, VPR (P69726) protein, CD4:Env gp120/gp41 hairpin complex:CCR5/CXCR4, PR (Protease) (P04585) protein (gag-pol), 2 IN (Integrase) (P04585) protein (gag-pol), VIF (P69723) protein, Multimeric matrix layer, tRNA-Lysine3, Multimeric capsid coat, HIV-1 RNA homodimer, myristoylated Nef Protein (UniProt:P04601)
  CD4:Env gp120/gp41 hairpin complex:CCR5/CXCR4 = complex of CCR5, CXCR4, CD4:Env gp120/gp41 hairpin complex
  CD4:Env gp120/gp41 hairpin complex = complex of CD4, Env oligomer with gp41 hairpin structure formation
  Env oligomer with gp41 hairpin structure formation = complex of gp120 homotrimer after second conformation change, gp41 homotrimer with hairpin structure formation
  gp41 homotrimer with hairpin structure formation = complex of 3 Transmembrane protein gp41 (env)
PMID: 11926830, 11591141, 2788443, 9108481, 9546217, 1629954, 7538176, 15504864, 2364015, 8612573
Followed by: step 8

Step 8. Fusion of viral membrane with host cell membrane
Reaction: Virion with gp41 forming hairpin structure [extracellular region] -> Viral core surrounded by Matrix layer [cytosol] + CD4:Env gp120/gp41 hairpin complex:CCR5/CXCR4 [plasma membrane]
With the transition of gp41 into the six-helix bundle, fusion of the viral and target cell membranes begins to take place. The specifics of fusion are not completely clear, but it is understood that fusion proceeds after insertion of the gp41 fusion peptide, which results in curvature of viral and target cell membranes. This results in a state of hemi-fusion, where only the outer lipid bilayers of each membrane are fused, whereas membrane leaflets that are distal with respect to the intermembrane gap remain separate at this stage. Hemi-fusion allows the exchange of lipids between the contacting leaflets, whereas the exchange of aqueous content between the virus and the cell remains blocked. The next step in fusion is the merger of the distal leaflets, leading to the formation of a nascent fusion pore, which leads to mixing of viral and cellular contents. Studies of fusion of Influenza virus suggested that multiple hairpin structures may form a narrow fusion pore which subsequently expands to a larger opening. In the case of HIV, this larger opening allows for passage of the Matrix-surrounded viral core out of the virus and into the host cell cytoplasm.
Where:
  Viral core surrounded by Matrix layer = complex of HIV-1 RNA homodimer, REV (P04618) protein, tRNA-Lysine3, Multimeric matrix layer, PPIA, Multimeric capsid coat, VIF (P69723) protein, VPU (P05919) protein, p6 protein, 2 IN (Integrase) (P04585) protein (gag-pol), RT, VPR, NC, PR (Protease) (P04585) protein (gag-pol), myristoylated nef
  myristoylated nef: with N-myristoylglycine at 1
PMID: 9166405, 10504731, 11038187, 3629244, 8076606, 9094670, 12773651, 2846352
Leads on, in another pathway, to: Disintegration of matrix layer

Genes (4): CCR5, CD4, CXCR4, PPIA
HIV-1 M:B_HXB2R genes: env, gag, gag-pol, nef, rev, vif, vpr, vpu
Human immunodeficiency virus 1 genes: EMBL:AF033819

These steps make up the pathway: Binding and entry of HIV virion
Reactome R-HSA-173107; GO: symbiont entry into host (GO:0044409)

Parent pathway: Early Phase of HIV Life Cycle

HIV enters cells by fusion at the cell surface, that results in a productive infection. The envelope (Env) protein of HIV mediates entry. Env is composed of a surface subunit, gp120, and a transmembrane subunit, gp41, which assemble as heterotrimers on the virion surface.The trimeric, surface gp120 protein (SU) on the virion engages CD4 on the host cell, inducing conformational changes that promote binding to select chemokine receptors CCR5 and CXCR4.
The sequential interplay between SU, CD4 and chemokine coreceptors prompts a conformational change in the transmembrane gp41. This coiled coil protein, assembled as a trimer on the virion membrane, springs open to project three peptide fusion domains that 'harpoon' the lipid bilayer of the target cell. A hairpin structure (also referred to as a "coiled coil bundle") is subsequently formed when the extracellular portion of gp41 collapses, and this hairpin formation promotes the fusion of virion and target cell membranes by bringing them into close proximity. Virion and target cell membrane fusion leads to the release of HIV viral cores into the cell interior.